Pathway figure: Unfolded Protein Response: An Overview
Paper: The Unfolded Protein Response: An Overview. Adam Read, et al. Biology (Basel). 2021 May;10(5):384. PMC8146082, F1

Caption: The unfolded protein response. The Ire1 pathway of the unfolded protein response: (A) Ire1-bound BiP/Kar2 (yellow) is released from the luminal domain of Ire1 when unfolded proteins accumulate leading to the oligomerisation and trans-autophosphorylation of Ire1 monomers. (B) Unspliced HAC1/XBP1 mRNA is spliced by the endoribonuclease domain of Ire1 and the two exons ligated together by tRNA ligase (pink). (C) The HAC1i/XBP1s mRNA is then translated into an active protein. (D) The newly synthesised protein then enters the nucleus and binds to the promoter regions of target genes.
